# The ATP:ADP Antiporter (AAA) Family (TC 2.A.12)

Transporter Classification Database family. Class 2: Electrochemical Potential-driven Transporters; subclass 2.A: Porters (uniporters, symporters, antiporters). Superfamily: Major Facilitator (MFS) Superfamily.

Members of the AAA family have been sequenced from bacteria and plants (Winkler and Neuhaus, 1999). One protein from the obligate intracellular bacterial parasite, Rickettsia prowazekii, the etiologic agent of the human disease epidemic typhus, is of 498 amino acyl residues and is believed to span the membrane 12 times (Alexeyev et al., 1999). The transporter is an obligate exchange translocase specific for ATP and ADP. It functions to take up ATP from the eukaryotic cell cytoplasm into the bacterium in exchange for ADP. The bacteria thus gains energy in the form of one pyrophosphate bond per ATP molecule taken up. Five AAA family paralogues are encoded within the genome of R. prowazekii. This organism transports UMP and GMP but not CMP, and it seems likely that one or more of the AAA family paralogues are responsible. Many other species of Rickettsia also possess AAA family homologues (Alexeyev et al., 1999). The ATP/ADP uniporters can also transport inorganic phosphate (Trentmann et al., 2008).

The AAA family proteins may be distantly related to members of the major facilitator superfamily (MFS; TC #2.A.1) and are not related to the mitochondrial ATP/ADP exchangers of the Mitochondrial Carrier Family (MCF; TC #2.A.5) which pump ATP out of mitochondria in accordance with the polarity of the mitochondrial membrane potential. However, two homologous adenylate translocators of the plant, Arabidopsis thaliana, have been sequenced and characterized. They are reported to be 589 and 569 amino acyl residues in length, possess twelve putative transmembrane spanners, and are about 85% identical to each other. They are about 44% identical to the rickettsial translocator described above. They are postulated to be localized to the intracellular plastid membrane where they function as ATP importers (Kampfenkel et al., 1995).

The genome of Chlamydia trachomatis encodes two AAA family members termed nucleoside-phosphate transporters 1 and 2, Npt1 and Npt2. They exhibit 68% and 61% similarity to the characterized R. prowazekii ATP:ADP antiporter. They similarly exhibit 12 putative TMSs. When expressed in E. coli, Npt1 catalyzed ATP:ADP exchange with KM values of 48 (ATP) and 30 (ADP) μM. No other nucleotides including AMP, GTP, dATP, CTP and UTP were transported. Ntp2 transported all four ribonucleoside triphosphates with KM values of 30 μM (GTP), 300 μM (UTP), 500 μM (CTP) and 1200 μM (ATP), probably employing a proton symport mechanism. Ribonucleoside di- and monophosphates as well as deoxyribonucleotides were not substrates (Tjaden et al., 1999).

The transport reaction catalyzed by the antiporters is:

ATP (out) + ADP (in) (+ energy?) ⇌ ATP (in) + ADP (out)

The transport reaction catalyzed by the proton symporter is probably:

NTP (out) + nH+ (out) → NTP (in) + nH+ (in)